Organism: Mus musculus
Source: PhosphoSitePlus disease-associated sites

Proteins with other changes (2):
- Grin2a (glutamate receptor, ionotropic, NMDA2A (epsilon 1)): Y1325-p mutation of site; PMID 19834457
- Ppp1r1b (protein phosphatase 1, regulatory inhibitor subunit 1B): T34-p mutation of site; PMID 19834457

Disease: depression
